Fgf17 (MGI:MGI:1202401)
Organism: Mus musculus
Type: Gene Ontology causal activity model

Annotated activities:
- Fgf17 acts causally upstream of or within positive regulation of cell population proliferation [direct assay: PMID 10381577]
- Fgf17 acts causally upstream of or within fibroblast growth factor receptor signaling pathway [direct assay: PMID 10381577]